Antigens, Viral
organism not stated, Comparative Toxicogenomics Database, MeSH D000956

Effects on cell and tissue processes:
- [mRNA Vaccines results in increased viral gene expression] which results in increased chemical synthesis of Antigens, Viral, in Leukocytes (PMID 35436552)
